Category: Paroxysmal nonkinesigenic dyskinesia
Organism: Homo sapiens
Source: DisGeNet, disease

Members (2):
- PNKD, PRRT2